L-fucono-1,5-lactone = L-fucono-1,4-lactone
Rhea reaction RHEA:75235

Left side:
- L-fucono-1,5-lactone: CHEBI:81457; formula C6H10O5, charge 0; SMILES C[C@@H]1OC(=O)[C@@H](O)[C@H](O)[C@@H]1O
Right side:
- L-fucono-1,4-lactone: CHEBI:189082; formula C6H10O5, charge 0; SMILES C[C@H](O)[C@H]1OC(=O)[C@@H](O)[C@@H]1O
Reaction SMILES (left to right): C[C@@H]1OC(=O)[C@@H](O)[C@H](O)[C@@H]1O>>[H][C@]1([C@H](C)O)OC(=O)[C@@H](O)[C@@H]1O
Status: approved, chemically balanced.
Cross-references: MetaCyc RXN-22638
Comment: This reaction can occur spontaneously.

Literature: PMID:23214453
